A KEGG ortholog group

Functional classification
* KEGG Orthology (KO) > Brite Hierarchies > Protein families: genetic information processing > Transcription factors
* Transcription factors > Eukaryotic type > Helix-turn-helix > Homeo domain other

Name of this ortholog: distal antenna
KEGG ortholog K22536
Symbol: DAN, DANR

Genes in model organisms
* Drosophila melanogaster (fruit fly): dan, danr

References
* Emerald BS et al. Distal antenna and distal antenna related encode nuclear proteins containing pipsqueak motifs involved in antenna development in Drosophila. Development 130:1171-80 (2003) PMID:12571108
